cell division protein FtsK (ftsK, PA2615)

Organism: Pseudomonas aeruginosa PAO1
Location: Cytoplasmic Membrane
General function: FtsZ-dependent cytokinesis, cell cycle, chromosome segregation, cell division, cellular response to antibiotic
Specific function: nucleotide binding, DNA binding, ATP binding

Gene Ontology
Component: integral component of membrane
Function: nucleotide binding; DNA binding; ATP binding
Process: FtsZ-dependent cytokinesis; cell cycle; chromosome segregation; cell division; cellular response to antibiotic